# hypothetical protein (PA4636)

Organism: Pseudomonas aeruginosa PAO1
Location: Unknown
General function: metabolic process
Specific function: transferase activity, transferring acyl groups